IL32: pathway-derived functional interactions
Reactome functional interaction network. Organism: Homo sapiens.

IL32 is acted on by [expression control] HSF1.
IL32 is functionally linked, without direction, to [same complex, shared input] PRTN3.